Type: synthetic organic

Targets:
DNA methyltransferase 1 [DNMT1] (inhibitor, inhibition; pIC50 6.4; human; PMID 28548080)
euchromatic histone lysine methyltransferase 2 [EHMT2] (inhibitor, inhibition; pIC50 8.1; human; PMID 28548080)

Ligand: CM-272